Pathway figure: Nicotinamide/NAD and tryptophan metabolism are linked by the ‘de novo’ pathway
Paper: Meat Intake and the Dose of Vitamin B3 – Nicotinamide: Cause of the Causes of Disease Transitions, Health Divides, and Health Futures?. Lisa J Hill, et al. Int J Tryptophan Res. 2017;10:1178646917704662. PMC5419340, Figure 4

Caption: Nicotinamide/NAD and tryptophan metabolism are linked by the ‘de novo’ pathway. All these pathways have been implicated in diseases of ageing and mechanisms such as proteotoxicity, and, interventions such as caloric restriction, resveratrol, parabiosis and metformin.
